Complex: SFPQ RNA-binding homodimer
Organism: Homo sapiens
Complex Portal accession: CPX-7782
Assembly: Homodimer

RNA-binding complex which is a core component of paraspeckles, discrete subnuclear bodies in the interchromatin nucleoplasmic space, often located adjacent to nuclear specks. Biogenesis and structural integrity of paraspeckles mainly depend on the interaction of NONO, SFPQ, and PSPC1 homo/heterodimers with the long non-coding RNA nuclear-enriched autosomal non-coding transcripts (NEAT1). The complex plays a role in several nuclear processes, such as pre-mRNA splicing, DNA repair, and transcriptional regulation An excess of Zion ions, in conditions such as Alzheimer Disease, results in SFPQ oligermerisation and misloaction to the cytoplasm.

Properties: The interaction interface is distributed in an extended manner throughout both proteins, with multiple domains contributing to dimer formation.

Gene Ontology: paraspeckles (GO:0042382); RNA polymerase II transcription regulator complex (GO:0090575); RNA binding (GO:0003723)

Components:
1. SFPQ (Splicing factor, proline- and glutamine-rich, UniProt P23246), 2 copies

PDB structures: 4WIJ, 4WIK, 6NCQ, 6OWJ
Evidence: physical interaction evidence used in manual assertion (ECO:0000353); wwpdb:4WII
References: PMID 22416126, PMID 35886974, PMID 32034402